Kinetic measurements of one enzymatic reaction
Homo sapiens: S-(hydroxymethyl)glutathione dehydrogenase (EC 1.1.1.284).
  - forward direction; rate law Competitive inhibition; pH 8, 25 °C; concentration(Formaldehyde) 0.001 M, concentration(S-Ethyl glutathione) 2.5e-05 to 5e-05 M, concentration(NAD+) 0.0012 M, Km(S-Ethyl glutathione) 0.0002 M, Ki(1,10-Phenanthroline) 0.003 M, concentration(1,10-Phenanthroline) 0.00012 to 0.01 M
  - forward direction; rate law Competitive inhibition; pH 8, 25 °C; Ki(4-Pentylpyrazole) 3e-05 M, concentration(S-Ethyl glutathione) 2.5e-05 to 5e-05 M, Km(S-Ethyl glutathione) 0.0002 M, concentration(NAD+) 0.0012 M, concentration(Formaldehyde) 0.001 M

Reaction: NAD+ + H2O + Formaldehyde + S-Ethyl glutathione <-> NADH + H+ + Ethanol + S-Formylglutathione (SABIO-RK)